Category: C19: Ubiquitin-specific protease
Organism: Homo sapiens
Source: scConnect, family

Members (4):
USP1, USP14, USP2, USP5